threonine metabolism (BRENDA pathway; reactions matched in BKMS-react)

- homoserine dehydrogenase (EC 1.1.1.3) [Saccharomyces cerevisiae S288C HOM6; Escherichia coli K-12 thrA, metL; Arabidopsis thaliana AKHSDH1, AKHSDH2; Bacillus subtilis subsp. subtilis str. 168 hom]: L-homoserine + NADP+ = L-aspartate 4-semialdehyde + NADPH + H+
   note: NAD+ (see R01773); natural substrates
   ids: KEGG R01775; MetaCyc HOMOSERDEHYDROG-RXN; SABIO-RK 1868; BRENDA BR26051
- homoserine O-acetyltransferase (EC 2.3.1.31) [Saccharomyces cerevisiae S288C MET2; Bacillus subtilis subsp. subtilis str. 168 metAA]: acetyl-CoA + L-homoserine = CoA + O-acetyl-L-homoserine
   note: natural substrates
   ids: KEGG R01776; MetaCyc HOMOSERINE-O-ACETYLTRANSFERASE-RXN; SABIO-RK 1869; BRENDA BR44031
- homoserine kinase (EC 2.7.1.39) [Saccharomyces cerevisiae S288C THR1; Escherichia coli K-12 thrB; Arabidopsis thaliana HSK; Bacillus subtilis subsp. subtilis str. 168 thrB]: ATP + L-homoserine = ADP + O-phospho-L-homoserine
   note: natural substrates
   ids: KEGG R01771; MetaCyc HOMOSERKIN-RXN; SABIO-RK 1866; BRENDA BR47776
- diaminobutyrate-pyruvate transaminase (EC 2.6.1.46); diaminobutyrate-2-oxoglutarate transaminase (EC 2.6.1.76); diaminobutyrate decarboxylase (EC 4.1.1.86): L-2,4-diaminobutanoate + 2-oxoglutarate = L-aspartate 4-semialdehyde + L-glutamate
   note: Ectoine biosynthesis reaction step1, EctB; natural substrates
   ids: KEGG R06977; MetaCyc R101-RXN; SABIO-RK 7483; BRENDA BR29484
- aspartate kinase (EC 2.7.2.4) [Saccharomyces cerevisiae S288C HOM3; Escherichia coli K-12 thrA, metL, lysC; Arabidopsis thaliana AK1, AK2, AK3, AKHSDH1, AKHSDH2; Bacillus subtilis subsp. subtilis str. 168 dapG, lysC, yclM]: ATP + L-aspartate = ADP + 4-phospho-L-aspartate
   note: natural substrates
   ids: KEGG R00480; MetaCyc ASPARTATEKIN-RXN; SABIO-RK 912; BRENDA BR47827
- acetate kinase (EC 2.7.2.1) [Escherichia coli K-12 ackA, eutP, eutQ; Bacillus subtilis subsp. subtilis str. 168 ackA]; branched-chain-fatty-acid kinase (EC 2.7.2.14); propionate kinase (EC 2.7.2.15) [Escherichia coli K-12 tdcD]; fatty acid kinase (EC 2.7.2.18); formate kinase (EC 2.7.2.6); butyrate kinase (EC 2.7.2.7) [Bacillus subtilis subsp. subtilis str. 168 buk]: ATP + propanoate = ADP + propanoyl phosphate
   note: natural substrates
   ids: KEGG R01353; MetaCyc PROPKIN-RXN; SABIO-RK 1558; BRENDA BR48584
- L-threonylcarbamoyladenylate synthase (EC 2.7.7.87) [Homo sapiens YRDC; Mus musculus Yrdc; Saccharomyces cerevisiae S288C SUA5; Escherichia coli K-12 tsaC, yciO; Bacillus subtilis subsp. subtilis str. 168 ywlC]: L-threonine + ATP + HCO3- = L-threonylcarbamoyladenylate + diphosphate + H2O
   note: natural substrates
   ids: MetaCyc RXN-14569; BRENDA BR50680
- N6-L-threonylcarbamoyladenine synthase (EC 2.3.1.234) [Homo sapiens OSGEP, OSGEPL1; Mus musculus Osgep, Osgepl1; Saccharomyces cerevisiae S288C KAE1, QRI7; Escherichia coli K-12 tsaD; Arabidopsis thaliana GCP1; Bacillus subtilis subsp. subtilis str. 168 tsaD]: L-threonylcarbamoyladenylate + adenine37 in tRNA = AMP + N6-L-threonylcarbamoyladenine37 in tRNA
   note: natural substrates, nucleotide
   ids: MetaCyc RXN-14570; BRENDA BR50967
- pyruvate synthase (EC 1.2.7.1); 2-oxoacid oxidoreductase (ferredoxin) (EC 1.2.7.11); 3-methyl-2-oxobutanoate dehydrogenase (ferredoxin) (EC 1.2.7.7): 2-oxobutyrate + CoA + oxidized ferredoxin = propanoyl-CoA + CO2 + reduced ferredoxin
   note: natural substrates, generic, protein
   ids: KEGG R01199; MetaCyc 2-OXOBUTYRATE-SYNTHASE-RXN; BRENDA BS189350
-  (EC 2.3.1); formate C-acetyltransferase (EC 2.3.1.54) [Escherichia coli K-12 pflB, tdcE]: 2-oxobutyrate + CoA = propionyl-CoA + formate
   note: natural substrates
   ids: KEGG R06987; MetaCyc KETOBUTFORMLY-RXN; BRENDA BS321064
- primary-amine oxidase (EC 1.4.3.21) [Homo sapiens AOC2, AOC3, MAOA, MAOB; Mus musculus Aoc2, Aoc3, Maoa, Maob; Escherichia coli K-12 tynA; Arabidopsis thaliana At1g31672, AO1, CuAOalpha2, CuAOalpha3, CuAOgamma1, CuAOgamma2, CuAOzeta]; monoamine oxidase (EC 1.4.3.4) [Homo sapiens MAOA, MAOB; Mus musculus Maoa, Maob]: aminoacetone + H2O + O2 = methylglyoxal + NH3 + H2O2
   note: natural substrates
   ids: KEGG R02529; MetaCyc AMACETOXID-RXN; BRENDA BS407108
- threonine-tRNA ligase (EC 6.1.1.3) [Homo sapiens TARS3, TARS1, TARS2; Mus musculus Tars3, Tars1, Tars2; Saccharomyces cerevisiae S288C THS1, MST1; Escherichia coli K-12 thrS; Arabidopsis thaliana At1g17960, THRRS, EMB2761; Bacillus subtilis subsp. subtilis str. 168 thrS, thrZ]: ATP + L-threonine + tRNAThr = AMP + diphosphate + L-threonyl-tRNAThr
   note: natural substrates
   ids: KEGG R03663; SABIO-RK 391; BRENDA BR54
- aspartate-semialdehyde dehydrogenase (EC 1.2.1.11) [Saccharomyces cerevisiae S288C HOM2; Escherichia coli K-12 asd; Bacillus subtilis subsp. subtilis str. 168 asd]: L-aspartate 4-semialdehyde + phosphate + NADP+ = L-4-aspartyl phosphate + NADPH + H+
   note: natural substrates
   ids: KEGG R02291; MetaCyc ASPARTATE-SEMIALDEHYDE-DEHYDROGENASE-RXN; SABIO-RK 2255; BRENDA BR36772
- threonine synthase (EC 4.2.3.1) [Saccharomyces cerevisiae S288C THR4; Escherichia coli K-12 thrC; Arabidopsis thaliana TS1, TS2; Bacillus subtilis subsp. subtilis str. 168 thrC]: O-phospho-L-homoserine + H2O = L-threonine + phosphate
   note: possibly two-step reaction (phospho-lyase, hydro-lyase); natural substrates
   ids: KEGG R01466; MetaCyc THRESYN-RXN; SABIO-RK 1642; BRENDA BR16083
- phosphate butyryltransferase (EC 2.3.1.19) [Bacillus subtilis subsp. subtilis str. 168 yqiS]; phosphate propanoyltransferase (EC 2.3.1.222); phosphate acetyltransferase (EC 2.3.1.8) [Escherichia coli K-12 eutD, pta; Bacillus subtilis subsp. subtilis str. 168 pta]: propanoyl-CoA + phosphate = CoA + propanoyl phosphate
   note: natural substrates
   ids: KEGG R00921; MetaCyc PTAALT-RXN; BRENDA BR50416
- threonine synthase (EC 4.2.3.1) [Saccharomyces cerevisiae S288C THR4; Escherichia coli K-12 thrC; Arabidopsis thaliana TS1, TS2; Bacillus subtilis subsp. subtilis str. 168 thrC]; L-serine ammonia-lyase (EC 4.3.1.17) [Homo sapiens SDS, SDSL, SRR; Mus musculus Sds, Sdsl, Srr; Saccharomyces cerevisiae S288C CHA1, SDL1, YIL168W; Escherichia coli K-12 sdaA, sdaB, tdcB, tdcG; Arabidopsis thaliana SR; Bacillus subtilis subsp. subtilis str. 168 sdaAA, sdaAB]; threonine ammonia-lyase (EC 4.3.1.19) [Homo sapiens SDS, SDSL; Mus musculus Sds, Sdsl; Saccharomyces cerevisiae S288C CHA1, ILV1; Escherichia coli K-12 ilvA, tdcB; Arabidopsis thaliana OMR1; Bacillus subtilis subsp. subtilis str. 168 ilvA]; amino-acid racemase (EC 5.1.1.10) [Escherichia coli K-12 ygeA; Bacillus subtilis subsp. subtilis str. 168 racX]: L-threonine = 2-oxobutanoate + NH3
   note: multi-step reaction   possibly intermediate (see [CPD:C17234], R08637); natural substrates, multi-step reaction
   ids: KEGG R00996; MetaCyc THREDEHYD-RXN; SABIO-RK 1290; BRENDA BR22834
- L-threonine 3-dehydrogenase (EC 1.1.1.103) [Mus musculus Tdh; Escherichia coli K-12 yiaY, tdh; Bacillus subtilis subsp. subtilis str. 168 tdh]: L-threonine + NAD+ = L-2-amino-3-oxobutanoate + NADH + H+
   note: natural substrates
   ids: KEGG R01465; MetaCyc THREODEHYD-RXN; SABIO-RK 1641; BRENDA BR29169
- phenylserine aldolase (EC 4.1.2.26); D-threonine aldolase (EC 4.1.2.42); low-specificity L-threonine aldolase (EC 4.1.2.48) [Saccharomyces cerevisiae S288C GLY1; Escherichia coli K-12 ltaE; Arabidopsis thaliana THA1, THA2]; L-threonine aldolase (EC 4.1.2.5); glycine hydroxymethyltransferase (EC 2.1.2.1) [Homo sapiens SHMT1, SHMT2; Mus musculus Shmt1, Shmt2; Saccharomyces cerevisiae S288C SHM2, SHM1; Escherichia coli K-12 glyA; Arabidopsis thaliana SHM4, SHM5, SHM6, SHM7, SHM1, SHM2, SHM3; Bacillus subtilis subsp. subtilis str. 168 glyA]: L-threonine = glycine + acetaldehyde
   note: natural substrates
   ids: KEGG R00751,R08195; MetaCyc 4.1.2.42-RXN,THREONINE-ALDOLASE-RXN; SABIO-RK 1110; BRENDA BR373,BR48467
- glycine C-acetyltransferase (EC 2.3.1.29) [Homo sapiens GCAT; Mus musculus Gcat; Escherichia coli K-12 kbl]: acetyl-CoA + glycine = CoA + 2-amino-3-oxobutanoate
   note: natural substrates
   ids: SABIO-RK 837; BRENDA BS320782
- acetaldehyde dehydrogenase (acetylating) (EC 1.2.1.10) [Escherichia coli K-12 mhpF, adhE, eutE]; hexadecanal dehydrogenase (acylating) (EC 1.2.1.42); butanal dehydrogenase (EC 1.2.1.57); propanal dehydrogenase (CoA-propanoylating) (EC 1.2.1.87): acetaldehyde + CoA + NAD+ = acetyl-CoA + NADH + H+
   note: natural substrates
   ids: KEGG R00228; MetaCyc ACETALD-DEHYDROG-RXN; SABIO-RK 163; BRENDA BR36771
Gene names in square brackets are Swiss-Prot proteins with that EC number.